Probable HTH-type transcriptional regulator LrhA (lrhA, b2289, UniProt P36771)

Organism: Escherichia coli K-12 MG1655
General function: transcription, DNA-templated
Specific function: Not known, does not seem to act on the proton translocating NADH dehydrogenase genes (nuoA-N) which are part of the lrhA operon.

Gene Ontology
Function: regulation of transcription, DNA-templated; sequence-specific DNA binding; sequence-specific DNA binding transcription factor activity; transcription, DNA-templated